UMP biosynthesis via salvage pathway in Homo sapiens (Human)

Class: Pyrimidine metabolism

Sub-pathway: UMP from uridine
Step 1 of 1: Uridine-cytidine kinase 1, gene UCK1, UniProt Q9HA47, EC 2.7.1.48
  uridine + ATP = UMP + ADP + H(+) [RHEA:16825] PMID:11306702
  cytidine + ATP = CMP + ADP + H(+) [RHEA:24674] PMID:11306702
  Function: Phosphorylates uridine and cytidine to uridine monophosphate and cytidine monophosphate (PubMed:11306702). Does not phosphorylate deoxyribonucleosides or purine ribonucleosides (PubMed:11306702). Can use ATP or GTP as a phosphate donor (PubMed:11306702). Can also phosphorylate cytidine and uridine nucleoside analogs such as 6-azauridine, 5-fluorouridine, 4-thiouridine, 5-bromouridine, N(4)-acetylcytidine, N(4)-benzoylcytidine, 5-fluorocytidine, 2-thiocytidine, 5-methylcytidine, and N(4)-anisoylcytidine (PubMed:11306702).
  Evidence for the pathway: experimental (PMID:11306702)
Step 1 of 1: Uridine-cytidine kinase 2, gene UCK2, UniProt Q9BZX2, EC 2.7.1.48
  uridine + ATP = UMP + ADP + H(+) [RHEA:16825] PMID:11306702, PMID:11494055, PMID:35583288
  cytidine + ATP = CMP + ADP + H(+) [RHEA:24674] PMID:11306702, PMID:11494055, PMID:35583288
  Evidence for the pathway: experimental (PMID:11306702, PMID:11494055, PMID:35583288)
Step 1 of 1: Uridine-cytidine kinase-like 1, gene UCKL1, UniProt Q9NWZ5, EC 2.7.1.48
  uridine + ATP = UMP + ADP + H(+) [RHEA:16825] PMID:35583288
  cytidine + ATP = CMP + ADP + H(+) [RHEA:24674] PMID:35583288
  Location: [Isoform 1]: Cytoplasm. Nucleus. [Isoform 3]: Cytoplasm
  Function: Phosphorylates uridine and cytidine to uridine monophosphate and cytidine monophosphate.
  Evidence for the pathway: experimental (PMID:35583288)

Sub-pathway: uracil from uridine (phosphorylase route)
Step 1 of 1: Uridine phosphorylase 1, gene UPP1, UniProt Q16831, EC 2.4.2.3
  uridine + phosphate => alpha-D-ribose 1-phosphate + uracil [RHEA:24388] PMID:7488099
  2'-deoxyuridine + phosphate => 2-deoxy-alpha-D-ribose 1-phosphate + uracil [RHEA:22824] PMID:13737038
  Evidence for the pathway: curator inference (PMID:7488099)
Step 1 of 1: Uridine phosphorylase 2, gene UPP2, UniProt O95045, EC 2.4.2.3
  uridine + phosphate => alpha-D-ribose 1-phosphate + uracil [RHEA:24388] PMID:12849978, PMID:21855639
  2'-deoxyuridine + phosphate => 2-deoxy-alpha-D-ribose 1-phosphate + uracil [RHEA:22824] PMID:12849978
  Regulation: A conditional disulfide bridge can form within the protein that dislocates a critical phosphate-coordinating arginine Arg-100 away from the active site, disabling the enzyme.
  Evidence for the pathway: experimental (PMID:12849978)
